Candidate Homo sapiens genes, from OCR of the figure and alias matching: KRAS, JUN, SP1, ZEB2, ZEB1, BCL2

Caption: The signaling network connecting RAS and mir-200 regulates apoptosis and EMT in cancer cells. Through the signaling pathway RAF/MEK/ERK and transcription factors JUN and SP1, RAS suppresses mir-200 and hence stabilizes the expression level of BCL2 and ZEB1/2 to inhibit apoptosis and promote EMT, respectively.
Paper: Suppression of MicroRNA 200 Family Expression by Oncogenic KRAS Activation Promotes Cell Survival and Epithelial-Mesenchymal Transition in KRAS-Driven Cancer. Xiaomin Zhong, et al. Mol Cell Biol. 2016 Nov 1;36(21):2742-2754. PMC5064220, F7
Pathway figure: Signaling network connecting RAS and mir-200 regulates apoptosis and EMT in cancer cells
